iUMN146_1321: genome-scale metabolic model of Escherichia coli UM146
A model in the BiGG Models knowledgebase.

The model has 2735 reactions, 1942 metabolites and 1318 genes. Metabolites by compartment: cytosol 1083, periplasm 474, extracellular space 385.

Subsystems (reactions, genes):
- Extracellular exchange: 384, 0
- Transport, Inner Membrane: 325, 231
- Transport, Outer Membrane Porin: 271, 6
- Glycerophospholipid Metabolism: 246, 24
- Cofactor and Prosthetic Group Biosynthesis: 228, 180
- Alternate Carbon Metabolism: 172, 148
- Nucleotide Salvage Pathway: 140, 77
- Cell Envelope Biosynthesis: 134, 52
- Inorganic Ion Transport and Metabolism: 120, 81
- Lipopolysaccharide Biosynthesis / Recycling: 56, 43
- Membrane Lipid Metabolism: 52, 15
- Oxidative Phosphorylation: 50, 93
- Transport, Outer Membrane: 46, 24
- Arginine and Proline Metabolism: 41, 40
- Murein Recycling: 37, 28
- Unassigned: 27, 33
- Purine and Pyrimidine Biosynthesis: 26, 22
- Reactions with no subsystem: 25, 29
- Tyrosine, Tryptophan, and Phenylalanine Metabolism: 23, 24
- tRNA Charging: 22, 23
- Glycolysis/Gluconeogenesis: 22, 32
- Transport Outer Membrane Porin: 20, 5
- Threonine and Lysine Metabolism: 19, 20
- Valine, Leucine, and Isoleucine Metabolism: 16, 15
- Murein Biosynthesis: 15, 10
- Transport: 15, 14
- Citric Acid Cycle: 14, 21
- Cysteine Metabolism: 14, 25
- Methionine Metabolism: 14, 13
- Glycine and Serine Metabolism: 14, 14
- Pentose Phosphate Pathway: 12, 14
- Pyruvate Metabolism: 11, 27
- Alanine and Aspartate Metabolism: 10, 13
- Histidine Metabolism: 10, 9
- Methylglyoxal Metabolism: 9, 8
- Nitrogen Metabolism: 9, 14
- Folate Metabolism: 9, 10
- Transport Inner Membrane: 9, 6
- Anaplerotic Reactions: 8, 10
- Lipopolysaccharide Biosynthesis,  Recycling: 8, 4
- Intracellular demand: 7, 0
- Transport; Inner Membrane: 7, 1
- Glutamate Metabolism: 6, 9
- Biomass and maintenance functions: 4, 1
- Glyoxylate Metabolism: 4, 4
- Exchange: 3, 3
- Alternate Carbon source: 3, 5
- Lysine Metabolism: 3, 3
- penicillin breakdown: 2, 4
- Lipopolysaccharide Biosynthesis Recycling: 2, 6
- iron metabolism: 2, 2
- Transport Outer Membrane: 1, 5
- Histidine metabolism: 1, 0
- Translation: 1, 1
- Tranpsort, Inner Membrane: 1, 1
- Tryptophan metabolism: 1, 1
- Benzoate degradation: 1, 1
- siderophore biosynthesis: 1, 1
- purine metabolism: 1, 1
- Aromatic Acid Breakdown: 1, 4

Biomass reaction E. coli biomass objective function (iJO1366) - WT - with 53.95 GAM estimate: 0.000223 10-Formyltetrahydrofolate [cytosol] + 0.000223 2-Demethylmenaquinol 8 [cytosol] + 2.5e-05 [2Fe-2S] iron-sulfur cluster [cytosol] + 0.000248 [4Fe-4S] iron-sulfur cluster [cytosol] + 0.000223 5-Methyltetrahydrofolate [cytosol] + 0.000279 Acetyl-CoA [cytosol] + 0.000223 Adenosylcobalamin [cytosol] + 0.499149 L-Alanine [cytosol] + 0.000223 S-Adenosyl-L-methionine [cytosol] + 0.28742 L-Arginine [cytosol] + 0.234232 L-Asparagine [cytosol] + 0.234232 L-Aspartate [cytosol] + 54.12 ATP [cytosol] + 0.000116 Bis-molybdopterin guanine dinucleotide [cytosol] + 2e-06 Biotin [cytosol] + 0.004952 Calcium [cytosol] + 0.000223 Chorismate [cytosol] + 0.004952 Chloride [cytosol] + 0.002944 Cardiolipin (tetrahexadecanoyl, n-C16:0) [periplasm] + 0.00229 Cardiolipin (tetrahexadec-9-enoyl, n-C16:1) [periplasm] + 0.00118 Cardiolipin (tetraoctadec-11-enoyl, n-C18:1) [periplasm] + 0.000168 Coenzyme A [cytosol] + 2.4e-05 Co2+ [cytosol] + 0.008151 Core oligosaccharide lipid A [extracellular space] + 0.129799 CTP [cytosol] + 0.000674 Copper [cytosol] + 0.088988 L-Cysteine [cytosol] + 0.024805 DATP [cytosol] + 0.025612 DCTP [cytosol] + 0.025612 DGTP [cytosol] + 0.024805 DTTP [cytosol] + 0.000223 Enterochelin [cytosol] + 0.000223 Flavin adenine dinucleotide oxidized [cytosol] + 0.006388 Fe2+ [cytosol] + 0.007428 Iron (Fe3+) [cytosol] + 0.255712 L-Glutamine [cytosol] + 0.255712 L-Glutamate [cytosol] + 0.595297 Glycine [cytosol] + 0.154187 Glycogen [cytosol] + 0.000223 Reduced glutathione [cytosol] + 0.209121 GTP [cytosol] + 48.7529 H2O [cytosol] + 0.000223 Heme O [cytosol] + 0.092056 L-Histidine [cytosol] + 0.282306 L-Isoleucine [cytosol] + 0.18569 Potassium [cytosol] + 0.437778 L-Leucine [cytosol] + 3e-06 Lipoate (protein bound) [cytosol] + 0.333448 L-Lysine [cytosol] + 3.1e-05 Malonyl CoA [cytosol] + 0.149336 L-Methionine [cytosol] + 0.008253 Magnesium [cytosol] + 0.000223 5,10-Methylenetetrahydrofolate [cytosol] + 0.000658 Manganese [cytosol] + 7e-06 Molybdate [cytosol] + 7e-06 Molybdopterin cytosine dinucleotide [cytosol] + 7e-06 Molybdopterin guanine dinucleotide [cytosol] + 0.000223 Menaquinol 8 [cytosol] + 0.001345 Two linked disacharide tripeptide murein units (uncrosslinked, middle of chain) [periplasm] + 0.000605 Two disacharide linked murein units, tripeptide crosslinked tetrapeptide (A2pm->D-ala) (middle of chain) [periplasm] + 0.005381 Two linked disacharide tetrapeptide murein units (uncrosslinked, middle of chain) [periplasm] + 0.005448 Two disacharide linked murein units, tetrapeptide corsslinked tetrapeptide (A2pm->D-ala) (middle of chain) [periplasm] + 0.000673 Three disacharide linked murein units (tetrapeptide crosslinked tetrapeptide (A2pm->D-ala) & tetrapeptide corsslinked tetrapeptide (A2pm->D-ala)) (middle of chain) [periplasm] + 0.001787 Nicotinamide adenine dinucleotide [cytosol] + 4.5e-05 Nicotinamide adenine dinucleotide - reduced [cytosol] + 0.000112 Nicotinamide adenine dinucleotide phosphate [cytosol] + 0.000335 Nicotinamide adenine dinucleotide phosphate - reduced [cytosol] + 0.012379 Ammonium [cytosol] + 0.000307 Nickel [cytosol] + 0.012366 Phosphatidylethanolamine (dihexadecanoyl, n-C16:0) [cytosol] + 0.031798 Phosphatidylethanolamine (dihexadecanoyl, n-C16:0) [periplasm] + 0.009618 Phosphatidylethanolamine (dihexadec-9enoyl, n-C16:1) [cytosol] + 0.024732 Phosphatidylethanolamine (dihexadec-9enoyl, n-C16:1) [periplasm] + 0.004957 Phosphatidylethanolamine (dioctadec-11-enoyl, n-C18:1) [cytosol] + 0.012747 Phosphatidylethanolamine (dioctadec-11-enoyl, n-C18:1) [periplasm] + 0.005707 Phosphatidylglycerol (dihexadecanoyl, n-C16:0) [cytosol] + 0.004892 Phosphatidylglycerol (dihexadecanoyl, n-C16:0) [periplasm] + 0.004439 Phosphatidylglycerol (dihexadec-9-enoyl, n-C16:1) [cytosol] + 0.003805 Phosphatidylglycerol (dihexadec-9-enoyl, n-C16:1) [periplasm] + 0.002288 Phosphatidylglycerol (dioctadec-11-enoyl, n-C18:1) [cytosol] + 0.001961 Phosphatidylglycerol (dioctadec-11-enoyl, n-C18:1) [periplasm] + 0.180021 L-Phenylalanine [cytosol] + 0.000223 Protoheme [cytosol] + 0.214798 L-Proline [cytosol] + 0.03327 Putrescine [cytosol] + 0.000223 Pyridoxal 5'-phosphate [cytosol] + 0.000223 Ubiquinol-8 [cytosol] + 0.000223 Riboflavin [cytosol] + 0.209684 L-Serine [cytosol] + 0.000223 Siroheme [cytosol] + 0.004126 Sulfate [cytosol] + 0.006744 Spermidine [cytosol] + 9.8e-05 Succinyl-CoA [cytosol] + 0.000223 5,6,7,8-Tetrahydrofolate [cytosol] + 0.000223 Thiamine diphosphate [cytosol] + 0.246506 L-Threonine [cytosol] + 0.055234 L-Tryptophan [cytosol] + 0.133993 L-Tyrosine [cytosol] + 5.5e-05 Undecaprenyl diphosphate [cytosol] + 0.140101 UTP [cytosol] + 0.411184 L-Valine [cytosol] + 0.000324 Zinc [cytosol] => 53.95 ADP [cytosol] + 53.95 H+ [cytosol] + 53.9459 Phosphate [cytosol] + 0.749831 Diphosphate [cytosol]

Biomass reaction E. coli biomass objective function (iJO1366) - core - with 53.95 GAM estimate: 0.000223 10-Formyltetrahydrofolate [cytosol] + 2.6e-05 [2Fe-2S] iron-sulfur cluster [cytosol] + 0.000223 2-Octaprenyl-6-hydroxyphenol [cytosol] + 0.00026 [4Fe-4S] iron-sulfur cluster [cytosol] + 0.513689 L-Alanine [cytosol] + 0.000223 S-Adenosyl-L-methionine [cytosol] + 0.295792 L-Arginine [cytosol] + 0.241055 L-Asparagine [cytosol] + 0.241055 L-Aspartate [cytosol] + 54.1248 ATP [cytosol] + 0.000122 Bis-molybdopterin guanine dinucleotide [cytosol] + 2e-06 Biotin [cytosol] + 0.005205 Calcium [cytosol] + 0.005205 Chloride [cytosol] + 0.000576 Coenzyme A [cytosol] + 2.5e-05 Co2+ [cytosol] + 0.133508 CTP [cytosol] + 0.000709 Copper [cytosol] + 0.09158 L-Cysteine [cytosol] + 0.026166 DATP [cytosol] + 0.027017 DCTP [cytosol] + 0.027017 DGTP [cytosol] + 0.026166 DTTP [cytosol] + 0.000223 Flavin adenine dinucleotide oxidized [cytosol] + 0.006715 Fe2+ [cytosol] + 0.007808 Iron (Fe3+) [cytosol] + 0.26316 L-Glutamine [cytosol] + 0.26316 L-Glutamate [cytosol] + 0.612638 Glycine [cytosol] + 0.215096 GTP [cytosol] + 48.6015 H2O [cytosol] + 0.094738 L-Histidine [cytosol] + 0.290529 L-Isoleucine [cytosol] + 0.195193 Potassium [cytosol] + 0.019456 KDO(2)-lipid IV(A) [extracellular space] + 0.450531 L-Leucine [cytosol] + 0.343161 L-Lysine [cytosol] + 0.153686 L-Methionine [cytosol] + 0.008675 Magnesium [cytosol] + 0.000223 5,10-Methylenetetrahydrofolate [cytosol] + 0.000691 Manganese [cytosol] + 7e-06 Molybdate [cytosol] + 0.013894 Two disacharide linked murein units, pentapeptide crosslinked tetrapeptide (A2pm->D-ala) (middle of chain) [periplasm] + 0.001831 Nicotinamide adenine dinucleotide [cytosol] + 0.000447 Nicotinamide adenine dinucleotide phosphate [cytosol] + 0.013013 Ammonium [cytosol] + 0.000323 Nickel [cytosol] + 0.017868 Phosphatidylethanolamine (dihexadecanoyl, n-C16:0) [cytosol] + 0.045946 Phosphatidylethanolamine (dihexadecanoyl, n-C16:0) [periplasm] + 0.054154 Phosphatidylethanolamine (dihexadec-9enoyl, n-C16:1) [cytosol] + 0.02106 Phosphatidylethanolamine (dihexadec-9enoyl, n-C16:1) [periplasm] + 0.185265 L-Phenylalanine [cytosol] + 0.000223 Protoheme [cytosol] + 0.221055 L-Proline [cytosol] + 0.000223 Pyridoxal 5'-phosphate [cytosol] + 0.000223 Riboflavin [cytosol] + 0.215792 L-Serine [cytosol] + 0.000223 Siroheme [cytosol] + 0.004338 Sulfate [cytosol] + 0.000223 5,6,7,8-Tetrahydrofolate [cytosol] + 0.000223 Thiamine diphosphate [cytosol] + 0.253687 L-Threonine [cytosol] + 0.056843 L-Tryptophan [cytosol] + 0.137896 L-Tyrosine [cytosol] + 5.5e-05 Undecaprenyl diphosphate [cytosol] + 0.144104 UTP [cytosol] + 0.423162 L-Valine [cytosol] + 0.000341 Zinc [cytosol] => 53.95 ADP [cytosol] + 53.95 H+ [cytosol] + 53.9457 Phosphate [cytosol] + 0.773903 Diphosphate [cytosol]